PrpR regulon
Pseudoalteromonas atlantica T6c, RegPrecise 3

Biological process: Methylcitrate utilization
Effector: 2-methylcitrate
Regulator family: GntR/Others
Regulator locus tag: Patl_1418
Regulog: PrpR - Alteromonadales
Regulator type: Transcription factor
Regulation mode: repressor
Size: 5 genes in 1 operons
Method: comparative genomics reconstruction; positions are relative to the first gene's start codon

Regulated operons:
- prpR-prpB-prpC-acnD-prpF. Sites: ATTGTCGACAAT at -168 (score 5.8); ATTGTCGACAAC at -116 (score 5.4). Genes: prpR (Patl_1418): Propionate catabolism transcriptional regulator, GntR family; prpB (Patl_1419): Methylisocitrate lyase (EC 4.1.3.30); prpC (Patl_1420): 2-methylcitrate synthase (EC 2.3.3.5); acnD (Patl_1421): Aconitate hydratase, predicted 2-methylcitrate dehydratase FeS dependent (EC 4.2.1.79); prpF (Patl_1422): Aconitase accessory protein PrpF.
